Reaction: ATP + 2,3-Dihydroxybenzoate <-> Diphosphate + (2,3-Dihydroxybenzoyl)adenylate (SABIO-RK)
KEGG Reaction: R01504